MNXR198182: reaction in the MetaNetX namespace

Reaction: (2Z,2E)-2-hydroxy-6-oxo-6-(2-hydroxyphenyl)-hexa-2,4-dienoate + H(+) = biphenyl-2,2',3-triol + O2
Mass and charge balanced.
EC numbers: 1.13.11

The same reaction in each source database:
- MetaCyc R607-RXN: 2,2',3-trihydroxybiphenyl + dioxygen => (2Z,2E)-2-hydroxy-6-oxo-6-(2-hydroxyphenyl)-hexa-2,4-dienoate + H+
